4alpha,14alpha-dimethyl-porifersta-8,25(27)-dienol (cpd32428) in ModelSEED biochemistry

formula C31H52O, charge 0, mass 440.751; SMILES C=C(C)[C@@H](CC)CC[C@@H](C)[C@H]1CC[C@@]2(C)C3=C(CC[C@]12C)[C@@]1(C)CC[C@H](O)[C@@H](C)[C@@H]1CC3; InChIKey UULZCTIPCNJXAT-HRAIJHJPSA-N

Synonyms: Stigmasta-8,25-dien-3-ol, 4,14-dimethyl-, (3beta,4alpha,5alpha,24S)-

MetaCyc CPD-14905

Formed in:
- Obtusifoliol <=> 4alpha,14alpha-dimethyl-porifersta-8,25(27)-dienol (rxn45120)
- S-Adenosyl-L-methionine + Obtusifoliol <=> S-Adenosyl-homocysteine + H+ + 4alpha,14alpha-dimethyl-porifersta-8,25(27)-dienol (rxn57230)
Consumed in:
- 4alpha,14alpha-dimethyl-porifersta-8,25(27)-dienol <=> porifersta-8,25(27)-dienol (rxn41853)